IGKV1D-17 (immunoglobulin kappa variable 1D-17)
Signalling relations curated in SPIKE. Organism: Homo sapiens.

- Interacts with: MARK3 (Y2H) [PMID 16169070]